transmembrane protein 187
KEGG ortholog K29012
Symbol: TMEM187

[Genes in model organisms]
- Homo sapiens (human): TMEM187
